Biosynthesis of curvupallide-B in Cochliobolus pallescens

Organism: Cochliobolus pallescens (NCBI taxon 318706)
Biosynthetic class: NRPS, Type I; PKS
Locus: LC208781.1
Annotation: completeness unknown, quality questionable.

Compounds
curvupallide-B: C14H17NO5, 279.1107 Da; SMILES CON1C(=C)C2=C([C@H](O)[C@@H](O)[C@@H](O2)\C=C\C=C\C)C1=O; database ids npatlas:NPA015714

Genes, in cluster order
BAZ95819.1 (584 aa, - strand): cpaN1 MFS transporter. predicted role: transport
BAZ95820.1 (592 aa, - strand): cpaN2 transcription factor
BAZ95821.1 (410 aa, - strand): monooxygenase, FAD binding domain cpaO. predicted role: other
BAZ95822.1 (332 aa, + strand): oxidereductase, Fe dependent oxigenase cpaP. predicted role: biosynthetic, additional; domains 2OG-FeII_Oxy
BAZ95823.1 (3871 aa, - strand): PKS-NRPS hybrid cpaA. predicted role: biosynthetic; domain order PKS_KS(Iterative-KS) - PKS_AT - PKS_DH - PKS_KR - PKS_PP - Condensation_LCL - AMP-binding - PP-binding - TD
BAZ95824.1 (558 aa, - strand): oxidereductase, FAD binding domain cpaB. predicted role: biosynthetic, additional
BAZ95825.1 (507 aa, + strand): P450 cpaC. predicted role: biosynthetic, additional; domains p450
BAZ95826.1 (480 aa, - strand): transcription factor, DNA binding domain cpaD
BAZ95827.1 (521 aa, + strand): transcription factor, DNA binding domain cpaE
BAZ95828.1 (637 aa, + strand): isoamyl alcohol oxidase, FAD binding domain cpaF. predicted role: biosynthetic, additional
BAZ95829.1 (407 aa, + strand): oxidereductase, NAD binding domain cpaG. predicted role: biosynthetic, additional
BAZ95830.1 (169 aa, - strand): hypothetical protein cpaH
BAZ95831.1 (557 aa, - strand): MFS transporter cpaI. predicted role: transport
BAZ95832.1 (297 aa, + strand): oxidereductase, SDR cpaJ. predicted role: biosynthetic, additional; domain order PKS_KR
BAZ95833.1 (402 aa, - strand): o-methyltransferase cpaK. predicted role: biosynthetic, additional
BAZ95834.1 (552 aa, + strand): FAD/FMN-containing dehydrogenase cpaL. predicted role: biosynthetic, additional
BAZ95835.1 (690 aa, - strand): heterokaryon incompatibility protein cpaM
BAZ95836.1 (476 aa, - strand): proline dehydrogenase

References: PMID 28361537